Chloroquine
Mesocricetus auratus, Comparative Toxicogenomics Database, MeSH D002738

Interactions in context:
- Chloroquine inhibits the reaction [POMC protein modified form results in increased chemical synthesis of Adrenal Cortex Hormones] (PMID 2993719)

Effects on cell and tissue processes:
- Chloroquine results in decreased viral entry into host cell, in Kidney, Fibroblasts, Cell Line (PMID 29033372)
- Chloroquine results in decreased viral genome replication, in Kidney, Fibroblasts, Cell Line (PMID 30918074)
